superpathway of L-arginine and L-ornithine degradation

Organisms with evidence: Lathyrus oleraceus, Pseudomonas aeruginosa, Avena sativa, Brassica juncea, Escherichia coli str. K-12 substr. MG1655, Solanum lycopersicum, Campylobacter jejuni subsp. jejuni 81116, Homo sapiens, Bacillus subtilis, Thermococcus kodakarensis KOD1, Datura stramonium, Saccharomyces cerevisiae, Capsicum annuum, Arabidopsis thaliana, Pseudomonas fluorescens, Cupriavidus necator H16, Alicycliphilus denitrificans, Cupriavidus necator, Picosynechococcus sp. PCC 7002, Mycobacterium tuberculosis H37Rv, Paenarthrobacter nicotinovorans
Source: MetaCyc
The source copy stores no step order; order and directions below are inferred from shared metabolites.

Steps:
1. L-arginine + H+ => agmatine + CO2 (EC 4.1.1.19; ARGDECARBOX-RXN)
   enzyme: arginine decarboxylase [Pisum sativum], encoded by ADC (Q43075)
   enzyme: arginine decarboxylase [Pseudomonas aeruginosa], encoded by speA (PA4839)
   enzyme: arginine decarboxylase [Avena sativa], encoded by SPE1 (P22220)
   enzyme: arginine decarboxylase [Brassica juncea], encoded by MADC3 (Q9M617), MADC2 (Q9M618)
   enzyme: arginine decarboxylase, gene not recorded; cofactors: pyridoxal 5'-phosphate
   enzyme: arginine decarboxylase, degradative [Escherichia coli], encoded by adiA (b4117); cofactors: pyridoxal 5'-phosphate; inhibited by spermidine (competitive), a guanido compound (competitive), L-ornithine (competitive), L-lysine (competitive), a ureido compound (competitive); located in cytosol
   enzyme: arginine decarboxylase [Solanum lycopersicum], encoded by ADC (P49726)
   enzyme: pyruvoyl-dependent arginine decarboxylase, gene not recorded (protein arginine decarboxylase proenzyme cleavage product α subunit + arginine decarboxylase proenzyme cleavage product β subunit)
   enzyme: arginine decarboxylase, biosynthetic [Escherichia coli], encoded by speA (b2938); cofactors: pyridoxal 5'-phosphate, Mg2+; inhibited by α-difluoromethylarginine, (E)-α-monofluoromethyldehydroarginine, spermidine, α-monofluoromethylarginine, α-ethynylagmatine, α-monofluoromethylagmatine, α-allenylagmatine, putrescine (competitive); located in periplasm (sensu Gram-negative Bacteria)
   enzyme: arginine decarboxylase [Campylobacter jejuni], encoded by speA (A5KI48); cofactors: pyridoxal 5'-phosphate
   enzyme: arginine decarboxylase [Homo sapiens], encoded by ADC (Q96A70)
   enzyme: arginine decarboxylase [Bacillus subtilis], encoded by speA; located in cytosol
   enzyme: arginine decarboxylase [Thermococcus kodakarensis], encoded by pdaD
2. H2O + agmatine => urea + putrescine (EC 3.5.3.11; AGMATIN-RXN)
   enzyme: agmatinase [Bacillus subtilis], encoded by speB (BSU37490); cofactors: Mn2+
   enzyme: agmatinase [Homo sapiens], encoded by AGMAT (Q9BSE5); located in mitochondrion
   enzyme: agmatinase [Escherichia coli], encoded by speB (b2937); cofactors: Mn2+; inhibited by EDTA, EGTA, L-arginine (competitive), L-ornithine (noncompetitive); located in cytosol
3. L-ornithine + H+ => putrescine + CO2 (EC 4.1.1.17; ORNDECARBOX-RXN)
   enzyme: ornithine decarboxylase [Homo sapiens], encoded by ODC1 (P11926); cofactors: pyridoxal 5'-phosphate
   enzyme: ornithine decarboxylase [Datura stramonium], encoded by ODC (P50134)
   enzyme: ornithine decarboxylase [Saccharomyces cerevisiae], encoded by SPE1 (YKL184W)
   enzyme: ornithine decarboxylase [Escherichia coli], encoded by speF (b0693); cofactors: pyridoxal 5'-phosphate; activated by ppGpp, GDP, pppGpp, GTP; located in cytosol
   enzyme: ornithine decarboxylase [Capsicum annuum], encoded by ODC (Q8S3N2)
   enzyme: ornithine decarboxylase [Solanum lycopersicum], encoded by odc (O22616)
   enzyme: ornithine decarboxylase, gene not recorded (protein ornithine decarboxylase subunit); inhibited by difluoromethylornithine (irreversible)
   enzyme: ornithine decarboxylase [Escherichia coli], encoded by speC (b2965); cofactors: pyridoxal 5'-phosphate; activated by GTP; inhibited by L-threonine 3-O-phosphate (noncompetitive), ppGpp, antizyme (noncompetitive), monofluoromethylputrescine, monofluoromethylornithine, putrescine (competitive), O-phospho-L-serine (noncompetitive), spermidine (competitive), O-phospho-L-tyrosine (noncompetitive); located in cytosol
   enzyme: ornithine decarboxylase [Pseudomonas aeruginosa], encoded by speC
4. putrescine + L-glutamate + ATP => H+ + γ-glutamyl-L-putrescine + ADP + phosphate (EC 6.3.1.11; RXN0-3901)
   enzyme: glutamate-putrescine ligase [Escherichia coli], encoded by puuA (b1297); cofactors: Mg2+; located in cytosol
   follows step 2
5. γ-glutamyl-L-putrescine + H2O + oxygen => 4-(γ-L-glutamylamino)butanal + hydrogen peroxide + ammonium (EC 1.4.3.M3; RXN0-3921)
   enzyme: γ-glutamylputrescine oxidase [Escherichia coli], encoded by puuB (b1301); located in cytosol
6. 4-(γ-L-glutamylamino)butanal + NAD(P)+ + H2O => 4-(γ-L-glutamylamino)butanoate + NAD(P)H + 2 H+ (EC 1.2.1.99; RXN0-3922)
   enzyme: γ-glutamyl-γ-aminobutyraldehyde dehydrogenase [Escherichia coli], encoded by puuC (b1300); located in cytosol
7. 4-(γ-L-glutamylamino)butanoate + H2O => L-glutamate + 4-aminobutanoate (EC 3.5.1.94; RXN0-3942)
   enzyme: γ-glutamyl-γ-aminobutyrate hydrolase [Escherichia coli], encoded by puuD (b1298); located in cytosol
8. putrescine + 2-oxoglutarate <=> 4-aminobutanal + L-glutamate (EC 2.6.1.82; PUTTRANSAM-RXN)
   enzyme: putrescine aminotransferase [Escherichia coli], encoded by patA (b3073); cofactors: pyridoxal 5'-phosphate; located in cytosol
   follows step 2, 3
9. 4-aminobutanal + NAD+ + H2O => 4-aminobutanoate + NADH + 2 H+ (EC 1.2.1.19; AMINOBUTDEHYDROG-RXN)
   enzyme: 4-aminobutyraldehyde dehydrogenase [Pseudomonas aeruginosa], encoded by kauB (Q9HTP2)
   enzyme: γ-aminobutyraldehyde dehydrogenase [Escherichia coli], encoded by patD (b1444); located in cytosol
   enzyme: 4-aminobutyraldehyde dehydrogenase [Arabidopsis thaliana], encoded by ALDH10A9 (At3g48170); located in peroxisome
   enzyme: 4-trimethylaminobutyraldehyde dehydrogenase [Homo sapiens], encoded by ALDH9A1 (P49189)
   enzyme: aminobutyraldehyde dehydrogenase [Escherichia coli], encoded by puuC (b1300); located in cytosol
   enzyme: aminobutyraldehyde dehydrogenase, gene not recorded (protein aminobutyraldehyde dehydrogenase subunit)
10. 4-aminobutanoate + 2-oxoglutarate <=> succinate semialdehyde + L-glutamate (EC 2.6.1.19; GABATRANSAM-RXN)
   enzyme: 4-aminobutyrate transaminase [Escherichia coli], encoded by gabT (b2662); cofactors: pyridoxal 5'-phosphate; inhibited by phenylhydrazine, carboxymethoxylamine, N-ethylmaleimide, Hg2+, 5,5'-dithio-bis-2-nitrobenzoate, gabaculine, hydroxylamine; located in cytosol
   enzyme: gamma-aminobutyrate transaminase [Saccharomyces cerevisiae], encoded by UGA1 (YGR019W); cofactors: pyridoxal 5'-phosphate
   enzyme: 4-aminobutyrate transaminase [Pseudomonas fluorescens], encoded by gabT (Q4KKA1)
   enzyme: 4-aminobutyrate aminotransferase [Escherichia coli], encoded by puuE (b1302); cofactors: pyridoxal 5'-phosphate; located in cytosol
   enzyme: 4-aminobutyrate aminotransferase [Ralstonia eutropha], encoded by gabT (Q0K2K2)
   enzyme: 4-aminobutyrate aminotransferase [Homo sapiens], encoded by ABAT (P80404); cofactors: pyridoxal 5'-phosphate; inhibited by vigabatrin; located in mitochondrial lumen
   follows step 7
11. succinate semialdehyde + H2O + NAD+ => succinate + NADH + 2 H+ (EC 1.2.1.24; SUCCINATE-SEMIALDEHYDE-DEHYDROGENASE-RXN)
   enzyme: succinate semialdehyde dehydrogenase [Homo sapiens], encoded by ALDH5A1 (P51649); activated by glutarate semialdehyde (allosteric); inhibited by 3-hydroxybenzaldehyde, Cu2+, Zn2+, disulfiram, Cr3+, Cd2+, Hg2+, 4-hydroxybenzaldehyde; located in mitochondrion
   enzyme: succinate semialdehyde dehydrogenase (NAD+) [Escherichia coli], encoded by sad (b1525); located in cytosol
   enzyme: succinate semialdehyde dehydrogenase, gene not recorded (protein succinic semialdehyde dehydrogenase); inhibited by AMP (competitive), NADH (competitive), ATP (noncompetitive), ADP, pyridoxal 5'-phosphate, 4-hydroxybenzaldehyde
   enzyme: succinate semialdehyde dehydrogenase [Solanum lycopersicum], encoded by SSR1 (B1Q3F6)
   enzyme: succinate-semialdehyde dehydrogenase (NAD+) [Escherichia coli], encoded by puuC (b1300); located in cytosol
   enzyme: succinate semialdehyde dehydrogenase, gene not recorded (protein NAD-dependent succinate semialdehyde dehydrogenase)
   enzyme: succinate-semialdehyde dehydrogenase (NAD+) [Alicycliphilus denitrificans], encoded by nmpF (A0A222FYW4)
   enzyme: succinate semialdehyde dehydrogenase (NAD+) [Arabidopsis thaliana], encoded by SSADH1
12. succinate semialdehyde + NADP+ + H2O => succinate + NADPH + 2 H+ (EC 1.2.1.79; SUCCSEMIALDDEHYDROG-RXN)
   enzyme: succinate semialdehyde dehydrogenase [Cupriavidus necator], encoded by gabD (Q9RBF6)
   enzyme: succinate-semialdehyde dehydrogenase [Synechococcus sp. PCC 7002], encoded by SYNPCC7002_A2771 (B1XMM6)
   enzyme: succinate-semialdehyde dehydrogenase [Mycobacterium tuberculosis], encoded by gabD1 (Rv0234c); activated by Mg2+ (allosteric)
   enzyme: succinate-semialdehyde dehydrogenase (NADP+) [Arthrobacter nicotinovorans], encoded by sad (ORF39)
   enzyme: succinate semialdehyde dehydrogenase (NADP+) [Escherichia coli], encoded by gabD (b2661); inhibited by 3-methylbenzaldehyde (competitive); located in cytosol
   follows step 10
13. 4-aminobutanal <=> 1-pyrroline + H2O (EC 2.6.1.82; RXN-6423; spontaneous)
   follows step 8

Genes (35): ADC, speA, SPE1, MADC3, adiA, MADC2, pdaD, speB, AGMAT, ODC1, ODC, speF, odc, speC, puuA, puuB, puuC, puuD, patA, kauB, patD, ALDH10A9, ALDH9A1, gabT, UGA1, puuE, ABAT, ALDH5A1, sad, SSR1, nmpF, SSADH1, gabD, SYNPCC7002_A2771, gabD1

Identifier: ORNARGDEG-PWY
Pathway class: L-arginine Degradation
Sub-pathways: superpathway of L-arginine, putrescine, and 4-aminobutanoate degradation; superpathway of ornithine degradation
Expected taxonomic range: Bacteria
Key reactions: glutamate-putrescine ligase; glutamate-putrescine ligase; glutamate-putrescine ligase; glutamate-putrescine ligase
